superpathway of methylglyoxal degradation

Organism: Escherichia coli K-12 MG1655
Source: EcoCyc 27.1

Reaction steps:
[methylglyoxal degradation IV]
1. methylglyoxal + NADPH + H+ => (S)-lactaldehyde + NADP+ (EC 1.1.1.283; 1.1.1.283-RXN)
   enzyme: methylglyoxal reductase (NADPH-dependent), gene not recorded (protein METHYLGLYREDUCT-MONOMER); activated by glutathione, 2-mercaptoethanol, L-dithiothreitol; inhibited by Zn2+, Co2+, p-chloromercuribenzoate, Cu2+, Ni2+; Km methylglyoxal 4000 µM, NADPH 1.7 µM; evidence: experimental. Note: The enzyme was purified from E. coli IFO 3806.
[L-lactaldehyde degradation (aerobic)]
2. H2O + NAD+ + (S)-lactaldehyde => 2 H+ + NADH + (S)-lactate (EC 1.2.1.22; LACTALDDEHYDROG-RXN)
   enzyme: lactaldehyde dehydrogenase, encoded by aldA (b1415); activated by a sulfhydryl group; inhibited by Cu2+, NADH, iodoacetate, (S)-lactaldehyde; Km (S)-lactaldehyde 40 µM, NAD+ 120 µM; evidence: experimental, PMID 4310089, 6345530, 3308886, 3275622
3. an electron-transfer-related quinone + (S)-lactate [in] => an electron-transfer-related quinol + pyruvate [in] (EC 1.1.5; L-LACTDEHYDROGFMN-RXN; location: inner membrane (sensu Gram-negative Bacteria))
   enzyme: L-lactate dehydrogenase, encoded by lldD (b3605); cofactors: FMN; activated by a phospholipid; inhibited by 2-hydroxy-3-butynoate; Km (S)-lactate 120 µM; evidence: experimental, PMID 4595205, 18473, 342518, 8407843. Note: In the presence of various phospholipids, the Km of the enzyme for L-lactate increases, but the vmax increases as well [PMID 342518].  The physiological electron acceptor appears to be unknown. Enzyme assays were performed using the non-physiological electron acceptor MTT (3-(4,5-dimethylthiazolyl-2)-2,5-diphenyltetrazolium bromide) [PMID 18473, 342518].
[methylglyoxal degradation III]
4. H+ + methylglyoxal + NADPH => acetol + NADP+ (EC 1.1.1.21; RXN0-4281)
   enzyme: methylglyoxal reductase, encoded by yeaE (b1781); Km glycolaldehyde 7000 µM, glyoxal 10000 µM, methylglyoxal 2090 µM; kcat glyoxal 0.25 /s; evidence: experimental, PMID 16077126. Note: The enzyme showed weak activity toward D/L glyceraldehyde as substrate [PMID 16077126].
   enzyme: methylglyoxal reductase, encoded by gpr (b3001); Km methylglyoxal 3240 µM; evidence: experimental, PMID 16077126
   enzyme: methylglyoxal reductase, encoded by yqhD (b3011); Km methylglyoxal 2600 µM; kcat methylglyoxal 4.73333 /s; evidence: experimental, PMID 24113547, 20543070
   enzyme: methylglyoxal reductase, encoded by dkgA (b3012); Km vanillin 200 µM, glycolaldehyde 12000 µM, glyoxal 22000 µM, NADPH 23 µM, furfural 130000 µM, methylglyoxal 2050 µM; kcat vanillin 0.0466667 /s, glycolaldehyde 0.25 /s, glyoxal 4.93333 /s, methylglyoxal 27.6167 /s; evidence: experimental, PMID 16077126, 16284956, 31186336
   enzyme: methylglyoxal reductase, encoded by dkgB (b0207); Km methylglyoxal 2460 µM; kcat methylglyoxal 29.15 /s; evidence: experimental, PMID 16077126
5. acetol + NADH + H+ <=> (S)-propane-1,2-diol + NAD+ (RXN-8632)
   enzyme: L-1,2-propanediol dehydrogenase, encoded by gldA (b3945); Km acetoin 3400 µM, NAD+ 150 µM; kcat acetoin 1.4 /s; evidence: experimental, PMID 6183251, 40950, 27931827. Note: The enzyme accepts 1,2-propanediol as a substrate with the same [PMID 6183251] or even higher [PMID 40950] activity as with glycerol or D-1-amino-2-propanol [PMID 6365902]. The Km for 1,2-propanediol (1.1 mM) is much lower than that for glycerol (140 mM) [PMID 3920199].
[methylglyoxal degradation I]
6. methylglyoxal + glutathione => (R)-S-lactoylglutathione (EC 4.4.1.5; GLYOXI-RXN)
   enzyme: lactoylglutathione lyase, encoded by gloA (b1651); cofactors: Ni2+; Km methylglyoxal 40 µM; kcat methylglyoxal 344 /s; evidence: experimental, PMID 1100829, 9628737, 22173092, 23506073, 25670698. Note: The aromatic α-ketoaldehydes are better substrates than methylglyoxal [PMID 1100829].
7. (R)-S-lactoylglutathione + H2O => H+ + glutathione + (R)-lactate (EC 3.1.2.6; GLYOXII-RXN)
   enzyme: S-lactoylglutathione hydrolase, encoded by yeiG (b2154); Km (R)-S-lactoylglutathione 580 µM; kcat (R)-S-lactoylglutathione 1.02 /s; evidence: experimental, PMID 16567800
   enzyme: hydroxyacylglutathione hydrolase, encoded by gloC (b0927); cofactors: Zn2+; inhibited by Cu2+; Km (R)-S-lactoylglutathione 500 µM; kcat (R)-S-lactoylglutathione 0.9 /s; evidence: experimental, PMID 25670698
   enzyme: hydroxyacylglutathione hydrolase, encoded by gloB (b0212); cofactors: Zn2+; inhibited by Cu2+; Km (R)-S-lactoylglutathione 500 µM, (R)-S-lactoylglutathione 184 µM; kcat (R)-S-lactoylglutathione 15.6 /s; evidence: experimental, PMID 17196158, 22173092, 25670698
8. an ubiquinone + (R)-lactate [in] => an ubiquinol + pyruvate [in] (EC 1.1.5.12; DLACTDEHYDROGFAD-RXN; location: inner membrane (sensu Gram-negative Bacteria))
   enzyme: D-lactate dehydrogenase (quinone), encoded by dld (b2133); cofactors: FAD; activated by a phospholipid; inhibited by oxamate (competitive), 2-hydroxy-3-butynoate, oxalate (competitive); evidence: experimental, PMID 3013300, 4582730, 4575624

Genes (13): aldA, lldD, yeaE, gpr, yqhD, dkgA, dkgB, gldA, gloA, yeiG, gloC, gloB, dld

Identifier: METHGLYUT-PWY
Pathway class: Aldehyde Degradation
Sub-pathways: methylglyoxal degradation IV; methylglyoxal degradation III; methylglyoxal degradation I
Linked pathways: pyruvate -> pyruvate decarboxylation to acetyl CoA I; methylglyoxal -> methylglyoxal synthase -> L-threonine degradation III (to methylglyoxal)
Evidence: experimental
